Organism: Chloroflexus aurantiacus (strain ATCC 29366 / DSM 635 / J-10-fl)

Sub-pathway: UMP from uridine
Step 1 of 1: Uridine kinase, gene udk (Caur_1702), UniProt A9WCC8, EC 2.7.1.48
  uridine + ATP = UMP + ADP + H(+) [RHEA:16825]
  cytidine + ATP = CMP + ADP + H(+) [RHEA:24674]
  Location: Cytoplasm
  Evidence for the pathway: by sequence model

Pathway: UMP biosynthesis via salvage pathway (pyrimidine metabolism) in Chloroflexus aurantiacus (strain ATCC 29366 / DSM 635 / J-10-fl).
